# PRDM2
Organism: Homo sapiens
Identifier: Q13029
Protein name: PR domain zinc finger protein 2

Regulation collected from pathway and interaction resources:
1. Signalling regulators without a cited paper, each inhibits PRDM2: YY1 [Wang]
2. AR (Androgen receptor) regulates transcription of PRDM2 [HTRIdb; PMID 20610535]
3. CTCF (Transcriptional repressor CTCF) regulates transcription of PRDM2 [PAZAR, ReMap, DoRothEA confidence B; PMID 21795385]
4. FOXP3 (Forkhead box protein P3) regulates transcription of PRDM2 [HTRIdb; PMID 20554955]
5. SMARCA4 (SWI/SNF-related matrix-associated actin-dependent regulator of chromatin subfamily A member 4) regulates transcription of PRDM2 [PAZAR; PMID 19505939]
6. YY1 (Transcriptional repressor protein YY1) induces transcription of PRDM2 [DoRothEA-A, ExTRI, HOCOMOCO, HTRI, HTRIdb, JASPAR, NTNU.Curated, ReMap, TRRUST, DoRothEA confidence A; PMID 18488713]
7. Binding partners, no direction known: ESR1 [BioGRID, HPRD, Lit-BM-17; PMID 15282304, 10706618, 19746436]; RB1 [DIP, ELM, HINT, HPRD, LMPID, Lit-BM-17; PMID 7538672, 25640033, 35716663, 9223517]

Intercellular roles and location: intracellular, receptor